Interaction diagram of miR-7-5p, TFF3 and the PI3K/Akt signalling pathway when miR-7-5p regulates the proliferation and migration of LS174T cells
MicroRNA-7-5p regulates the proliferation and migration of intestinal epithelial cells by targeting trefoil factor 3 via inhibiting the phosphoinositide 3-kinase/Akt signalling pathway. Jing Guo, et al. Int J Mol Med. 2017 Nov;40(5):1435-1443. PMC5627888, Figure 11

Interaction diagram of miR-7-5p, TFF3 and the PI3K/Akt signalling pathway when miR-7-5p regulates the proliferation and migration of LS174T cells. miR, microRNA; TFF3, trefoil factor 3; PI3K, phosphoinositide 3-kinase; 3′UTR, 3′-untranslated region.

Possible Homo sapiens genes, matched automatically to the figure's text: AKT1, PIK3R6, PIK3CG, PIK3R5, PIK3CA, PIK3CB, AKT3, PIK3R4, AKT2, TFF3, PIK3R3, PIK3CD
